Type: peptide

Targets:
- NPFF1 receptor [NPFFR1] (agonist, full agonist, selective; pKi 9.2-9.3; human; PMID 12242085, 12421602, 17337079)
- NPFF2 receptor [NPFFR2] (agonist, full agonist; pKi 7.8; human; PMID 12242085, 12421602)

Ligand: RFRP-3